SEBOX: innate immunity interactions
Curated in InnateDB. Organism: Homo sapiens.

- Cleavage reaction involving GZMB and SEBOX (protein cleavage; GZMB as enzyme, SEBOX as enzyme target). protease assay, PMID 15843372
- ITGAD physically interacts with SEBOX (physical interaction). surface plasmon resonance, PMID 16239428
- SEBOX interacts with HNF1A (physical association; SEBOX dna). chromatin immunoprecipitation assays, hepatocyte, liver, PMID 14988562
- SEBOX interacts with HNF4A (physical association; SEBOX dna). chromatin immunoprecipitation assays, hepatocyte, liver, PMID 14988562
- SEBOX interacts with SPARC (physical association). solid phase assay, PMID 9164872